# LexA regulon

Organism: Psychromonas ingrahamii 37
Source: RegPrecise 3
Regulator type: Transcription factor
Regulation mode: repressor
Size: 9 genes in 8 operons
Method: comparative genomics reconstruction; positions are relative to the first gene's start codon

Regulated operons:
Operon ruvA-ruvB
  Site: TACTGGATATTTACTCAGTT at -64 (score 5.3)
  ruvA (Ping_0718): Holliday junction DNA helicase RuvA
  ruvB (Ping_0719): Holliday junction DNA helicase RuvB
Operon lexA
  Sites: CCATGTATGAATATACACTG at -58 (score 4.6); CACTGTTCATGTTTACAGTT at -43 (score 4.9)
  lexA (Ping_0108): SOS-response repressor and protease LexA (EC 3.4.21.88)
Operon SSF52540
  Sites: TACTGTTGTTTTATACAGTG at -41 (score 4.8); CAGTGTTTTTAAATACAGGT at -26 (score 4.5)
  SSF52540 (Ping_2235): hypothetical protein, P-loop containing nucleoside triphosphate hydrolase family
Operon topB
  Site: TACTGTGTAAAAAAACAGTT at -34 (score 5.8)
  topB (Ping_2461): DNA topoisomerase III (EC 5.99.1.2)
Operon recA
  Sites: TACTGTGTAAATCAACAGTA at -89 (score 5.5); TACTGAGTGCATATACAGTT at -55 (score 5.2)
  recA (Ping_3381): Recombinase A
Operon yebG
  Site: TACTGTATAAAAATACATGA at -95 (score 5.5)
  yebG (Ping_2220): SOS regulon DNA damage-inducible protein
Operon recN
  Sites: TACTGTTTAAAAAAACAGTA at -71 (score 6.1); GACTGTGCAAATAAACAGTG at -48 (score 5.2)
  recN (Ping_0914): DNA repair protein RecN
Operon uvrD
  Site: TACTGAATAAATAAACAGGT at -28 (score 5.5)
  uvrD (Ping_0008): ATP-dependent DNA helicase II

Biological process: SOS response
Effector: DNA damage
Regulator family: LexA
Regulator locus tag: Ping_0108
Regulog: LexA - Psychromonadaceae/Aeromonadales
